Increase, Extracellular matrix deposition leads to Increase, Liver fibrosis
Key event relationship 2325, AOP-Wiki
Upstream event: Increase, Extracellular matrix deposition
Downstream event: Increase, Liver fibrosis

Part of:
- Inhibition of Angiotensin-converting enzyme 2 leading to liver fibrosis (AOP 383)

Description:
Fibrosis is the pathological consequence of excessive ECM deposition, primarily composed of collagen type I and III, fibronectin, and glycosaminoglycans. When ECM production exceeds its degradation, tissues undergo progressive stiffening and scarring, leading to functional impairment of affected organs. This process occurs in response to chronic inflammation, mechanical stress, and prolonged injury, where ECM-producing cells (e.g., myofibroblasts, activated stellate cells, fibroblasts) become overactive and produce an excessive matrix. The excessive ECM deposition disrupts normal tissue architecture, interferes with cellular signaling, and promotes further inflammation, hypoxia, and cell death, establishing a self-perpetuating cycle of fibrosis progression (PMID: 24265236).

Biological plausibility:
-
- Fibrosis is characterized by a dysregulated balance between ECM synthesis and degradation. Excess ECM, especially cross-linked collagen, alters tissue elasticity, leading to organ dysfunction (PMID: 30213667)
- Studies show that fibrosis is largely irreversible when cross-linked ECM accumulates and inhibits normal tissue remodeling (PMID: 39377183).

Empirical evidence:
-
- In vitro studies: Overexpression of collagen in fibroblasts leads to increased matrix stiffness and activation of fibrotic signaling pathways (e.g., TGF-β) (PMID: 39656528)
- Animal models: In CCl₄-induced liver fibrosis models, ECM accumulation precedes histological fibrosis and correlates with elevated hydroxyproline content (PMID: 37941043).
- Clinical data: Patients with liver fibrosis exhibit a progressive increase in collagen deposition (assessed by liver biopsy) that correlates with fibrosis severity (PMID: 35022806).

Uncertainties and inconsistencies:
- Reversibility: Early-stage fibrosis may be partially reversible upon ECM degradation, but advanced fibrosis with cross-linked collagen is difficult to resolve.

Quantitative understanding:
- Collagen deposition can vary among patients with the same CLD and between those with different CLDs at comparable stages of LF (PMID: 35022806).

Taxonomic applicability:
- ECM overproduction is a hallmark of chronic liver diseases’ progression. Even if specific to the liver, this KER could have been highly relevant for fibrosis in other tissues (lungs, kidneys, heart, and skin).
- The relationship has been observed across mammalian species, though the time course of fibrosis development varies.

References:
Puche JE, Saiman Y, Friedman SL. Hepatic stellate cells and liver fibrosis. Compr Physiol. 2013 Oct;3(4):1473-92. doi: 10.1002/cphy.c120035. PMID: 24265236.
Parola M, Pinzani M. Liver fibrosis: Pathophysiology, pathogenetic targets and clinical issues. Mol Aspects Med. 2019 Feb;65:37-55. doi: 10.1016/j.mam.2018.09.002. Epub 2018 Sep 13. PMID: 30213667.
Pei Z, Fan J, Tang M, Li Y. Ferroptosis: A New Strategy for the Treatment of Fibrotic Diseases. Adv Biol (Weinh). 2024 Oct 8:e2400383. doi: 10.1002/adbi.202400383. Epub ahead of print. PMID: 39377183.
Guan Y, Fang Z, Hu A, Roberts S, Wang M, Ren W, Johansson PK, Heilshorn SC, Enejder A, Peltz G. Live-cell imaging of human liver fibrosis using hepatic micro-organoids. JCI Insight. 2024 Dec 10;10(2):e187099. doi: 10.1172/jci.insight.187099. PMID: 39656528.
Xia S, Huang Y, Zhang Y, Zhang M, Zhao K, Han P, Tian D, Liao J, Liu J. Role of macrophage-to-myofibroblast transition in chronic liver injury and liver fibrosis. Eur J Med Res. 2023 Nov 8;28(1):502. doi: 10.1186/s40001-023-01488-7. PMID: 37941043; PMCID: PMC10631085.
Venkatesh SK, Torbenson MS. Liver fibrosis quantification. Abdom Radiol (NY). 2022 Mar;47(3):1032-1052. doi: 10.1007/s00261-021-03396-y. Epub 2022 Jan 12. PMID: 35022806; PMCID: PMC9538706.